Organism: Homo sapiens

Regulation collected from pathway and interaction resources:
- CEBPB (CCAAT/enhancer-binding protein beta) induces transcription of [this gene product] [DoRothEA-A, HTRI, HTRIdb, TRRUST, DoRothEA confidence A; PMID 10855690]
- Binding partners, no direction known: SMAD3 [HPRD, SPIKE; PMID 15231748, 16189514]

Intercellular roles and location: extracellular, intracellular, ligand, secreted

Target: CSH2
Identifier: P0DML3
Protein name: Chorionic somatomammotropin hormone 2